1-dodecanoylglycerol (cpd40596) in ModelSEED biochemistry

formula C15H30O4, charge 0; SMILES CCCCCCCCCCCC(=O)OCC(O)CO; InChIKey ARIWANIATODDMH-UHFFFAOYSA-N

Synonyms: 1-monododecanoylglycerol; 1-monolaurin; 2,3-dihydroxypropyl dodecanoate; 2,3-dihydroxypropyl laurate; dodecanoic acid alpha-monoglyceride; dodecanoic acid, 2,3-dihydroxypropyl ester; glyceryl monolaurate; lauric acid 1-monoglyceride

ChEBI 75539

Consumed in:
- Oleoyl-CoA + 1-dodecanoylglycerol <=> CoA + 1-dodecanoyl-2-(9Z-octadecenoyl)-glycerol (rxn50759)
- H2O + 1-dodecanoylglycerol => H+ + Glycerol + ddca (rxn51897)